grxD
Escherichia coli K-12 MG1655, RegulonDB 14.5

Location: 1733754-1734101, reverse strand
Promoter sequences: the transcription start is the capital letter

Genes in order:
1. grxD (b1654): glutaredoxin 4

Transcription units:
- grxD, from promoter grxD (sigma70), start -61 from grxD, sequence gcaacaaatagagcaaagggataaaatagcaaaagcgtgatgaaaatgttattttccgatGccgcactgacccgctacaat; repressed by NsrR, RyhB. Weak evidence.
